# nucleolar protein 14
KEGG ortholog K14766
Symbol: NOP14, UTP2

Functional classification
  KEGG Orthology (KO) > Brite Hierarchies > Protein families: genetic information processing > Ribosome biogenesis
  Ribosome biogenesis > Eukaryotic type > 90S particles > U3 small nucleolar RNA-associated proteins

Genes in model organisms
  Homo sapiens (human): NOP14
  Mus musculus (house mouse): Nop14
  Drosophila melanogaster (fruit fly): l(3)07882
  Caenorhabditis elegans (nematode): nol-14
  Saccharomyces cerevisiae (budding yeast): NOP14
  Arabidopsis thaliana (thale cress): AT1G69070
  Rattus norvegicus (rat): Nop14
  Danio rerio (zebrafish): nop14
  Schizosaccharomyces pombe (fission yeast): nop14
  Oryza sativa japonica (Japanese rice): 4333384

References
  Dragon F et al. A large nucleolar U3 ribonucleoprotein required for 18S ribosomal RNA biogenesis. Nature 417:967-70 (2002) PMID:12068309
